Organism: Mus musculus

Receptors in cell-cell communication lists:
1. Klrk1 (NKG2-D type II integral membrane protein): listed by ConnectomeDB2025; PMID 10894171
2. Klrk1+Hcst: listed by CellChatDB v2; NKG2D signalling; cell-cell contact; PMID 10894171, 24223579

Ligand: H60b
Protein name: Histocompatibility antigen 60b